Kinetic measurements of one enzymatic reaction
Acetobacter aceti: succinyl-CoA:acetate CoA-transferase (EC 2.8.3.18).
  - forward direction; rate law Substrate inhibition; recombinant; pH 8, 25 °C; concentration(Acetyl-CoA) 0.001 M, kcat/Km(Propanoate) 270 M^-1 s^-1, Ki(Propanoate) 1.6 M, Km(Propanoate) 0.24 M, kcat 65 s^-1
Acidaminococcus fermentans: glutaconate CoA-transferase (EC 2.8.3.12), gctA (Q59111), gctB (Q59112), gctA (Q59111). Source: Oxygen exchange between acetate and the catalytic glutamate residue in glutaconate CoA-transferase from Acidaminococcus fermentans. Implications for the mechanism of CoA-ester hydrolysis (PMID 10409616).
  - reverse direction; recombinant; pH 7, 25 °C; Km(Acetate) 6.7e-05 M, concentration(unknown compound) 0.05 mg/ml, concentration(Propanoyl-CoA) 0.0002 M, specific enz. activity 1.967e-06 katal g^-1, concentration(Acetate) 0.1 M

Reaction: Acetyl-CoA + Propanoate <-> Acetate + Propanoyl-CoA (SABIO-RK)